n-pentanol
Homo sapiens, Comparative Toxicogenomics Database, MeSH C024999

Interactions in context:
- n-pentanol inhibits the reaction [Acetylcholine promotes the reaction [[CHRNA2 protein binds to CHRNB4 protein] which results in increased transport of Barium]] (PMID 11821649)
